ube2v2 (ZFIN:ZDB-GENE-040426-2919)
Organism: Danio rerio
Type: Gene Ontology causal activity model

Annotated activities:
- ube2v2 acts causally upstream of or within protein K63-linked ubiquitination [PMID 22055568]